MYO7A Interactions In The Ear (SPIKE map)

Organism: Homo sapiens

Defects in myosin VIIA, as well as in other interactors of the myosin VIIA network, are involved in Usher syndrome and in non-syndromic hearing loss. The map shows the connections between the proteins reported in the hearing system and other interactions diverged from the proteins inserted. It has been suggested that many of the proteins might function together in a common cellular network. The similarities of the clinical phenotypes within the different types of Usher syndrome may provide evidence that the mutated genes of each type might affect a common mechanism. Experimental evidence to support this notion has come from studies indicating that some of the Usher 1 proteins can interact with each other.

Compartments: SPIKE_cell

Species
- Active_PLCB2: GeneID 5330
- Active_CALM2: GeneID 805
- Active_PRKCB: GeneID 5579
- Active_PRKCA: GeneID 5578
- Active_SHC1: GeneID 6464
- Active_CALM1: GeneID 801
- Active_RYR2: GeneID 6262
- Active_GLRX: GeneID 2745
- Active_USH1G: GeneID 124590
- Active_GIPC1: GeneID 10755
- Active_CEBPB: GeneID 1051
- Active_PCDH15: GeneID 65217
- Active_DFNB31: GeneID 25861
- Active_USH2A: GeneID 7399
- Active_MYOG: GeneID 4656
- Active_PRKCD: GeneID 5580
- Active_MAP2K2: GeneID 5605
- Active_MAP2K1: GeneID 5604
- Active_HIF1A: GeneID 3091
- Active_MAP2K6: GeneID 5608
- Active_EDN1: GeneID 1906
- Active_VEZT: GeneID 55591
- Active_MYO15A: GeneID 51168
- Active_MYO3A: GeneID 53904
- Active_MYO6: GeneID 4646
- Active_MAPK3: GeneID 5595
- Active_MYO7A: GeneID 4647
- Active_MYO1D: GeneID 4642
- Active_MYO1E: GeneID 4643
- Active_MYO5A: GeneID 4644
- Active_DAB2: GeneID 1601
- Active_ACTA1: GeneID 58
- Active_MAPK14: GeneID 1432
- Active_CDH23: GeneID 64072
- Active_MYO1F: GeneID 4542
- Active_MYO1A: GeneID 4640
- Active_MYO1C: GeneID 4641
- Active_MAGI1: GeneID 9223
- Active_USH1C: GeneID 10083
- Active_MYO1H: GeneID 283446
- Active_TUB: GeneID 7275
- Active_MYO1B: GeneID 4430
- Active_GAPDH: GeneID 2597
- Active_GPR98: GeneID 84059
- Active_ESPN: GeneID 83715
- Active_MAP2: GeneID 4133
- Active_CAMK2A: GeneID 815
- Active_MYO1G: GeneID 64005
- Active_CALM3: GeneID 808
- Active_CAMKK2: GeneID 10645
- Active_MYOZ2: GeneID 51778
- Active_MYO19: GeneID 80179
- Active_MYOT: GeneID 9499
- Active_MYOM1: GeneID 8736
- Active_MYOM2: GeneID 9172
- Active_MYO5C: GeneID 55930
- Active_MYOZ1: GeneID 58529
- Active_MYO9A: GeneID 4649
- Active_MYO9B: GeneID 4650
- Active_MYO10: GeneID 4651
- Active_MYO5B: GeneID 4645
- Active_MYO7B: GeneID 4648
- Active_MYOD1: GeneID 4654
- Active_MYOC: GeneID 4653
- Active_MYO16: GeneID 23026
- Active_MYO3B: GeneID 140469
- Active_MYOCD: GeneID 93649
- Active_MYOZ3: GeneID 91977
- Active_MYO18A: GeneID 399687
- Active_MYO18B: GeneID 84700
- Active_MYOM3: GeneID 127294
- Active_GPR1: GeneID 2825
- Active_GPER: GeneID 2852
- Diacylglycerol: symbol DAG
- Glutathione
- Phosphatidylinositol-4,5-bisphosphate: symbol PI_45_P2
- Phosphatidylinositol-3,4,5-trisphosphate: symbol PIP3
- Ca_2+: symbol Ca_2_plus
- Mitochondrial outer membrane permeabilization: symbol MOMPP; fixed
- Active_ankle-link molecular complex (ALC): symbol Active_ALC; GeneID 25861; GeneID 7399; GeneID 55591
- Active_Calcium-Calmodulin complex: symbol Active_Ca_CaM; GeneID 29108; GeneID WSC:F-000002
- Active_5'-AMP-activated protein kinase: symbol Active_AMPK
- Calmodulin: symbol CaM; GeneID 808; GeneID 801; GeneID 805
- Myosin: symbol Myo; GeneID 51778; GeneID 4642; GeneID 4644; GeneID 80179; GeneID 4643; GeneID 9499; GeneID 8736; GeneID 9172
- G protein-coupled receptors (GPCRs): symbol GPCR; GeneID 25861; GeneID 2825; GeneID 2852
- NonActive_CAMKK2: GeneID 10645
- NonActive_MAPK3: GeneID 5595
- NonActive_PRKCB: GeneID 5579
- NonActive_PRKCD: GeneID 5580
- NonActive_PRKCA: GeneID 5578
- NonActive_ACTA1: GeneID 58
- NonActive_DFNB31: GeneID 25861
- NonActive_5'-AMP-activated protein kinase: symbol NonActive_AMPK
- NonActive_VEZT: GeneID 55591
- NonActive_GAPDH: GeneID 2597
- NonActive_USH2A: GeneID 7399
- NonActive_EDN1: GeneID 1906
- NonActive_RYR2: GeneID 6262
- NonActive_HIF1A: GeneID 3091
- NonActive_CEBPB: GeneID 1051
- NonActive_MYO15A: GeneID 51168
- NonActive_SHC1: GeneID 6464
- NonActive_CALM3: GeneID 808
- NonActive_CALM1: GeneID 801
- NonActive_CALM2: GeneID 805

Reactions
1. ankle-link molecular complex (ALC)_containment: Active_DFNB31 + Active_USH2A + Active_VEZT <=> Active_ankle-link molecular complex (ALC)
2. Calcium-Calmodulin complex_containment: Ca_2+ <=> Active_Calcium-Calmodulin complex
3. 5'-AMP-activated protein kinase_containment: (nothing) => Active_5'-AMP-activated protein kinase
4. Regulation_of_Ca/CaM_on_CAMKK2_using_Physical Interaction (conformational transition): NonActive_CAMKK2 => Active_CAMKK2
   catalyst: Active_Calcium-Calmodulin complex
5. Regulation_of_PI(4,5)P2_on_DAG_using_N/A: Diacylglycerol => Diacylglycerol
   catalyst: Phosphatidylinositol-4,5-bisphosphate
6. Regulation_of_PLCB2_on_PI(4,5)P2_using_N/A: Phosphatidylinositol-4,5-bisphosphate => Phosphatidylinositol-4,5-bisphosphate
   catalyst: Active_PLCB2
7. Regulation_of_MAP2K1_on_MAPK3_using_Phosphorylation (phosphorylation): NonActive_MAPK3 => Active_MAPK3
   catalyst: Active_MAP2K1
8. Regulation_of_DAG_on_PRKCB_using_N/A: NonActive_PRKCB => Active_PRKCB
   catalyst: Diacylglycerol
9. Regulation_of_Ca_2+_on_PRKCB_using_N/A: NonActive_PRKCB => Active_PRKCB
   catalyst: Ca_2+
10. Regulation_of_DAG_on_PRKCD_using_Other: NonActive_PRKCD => Active_PRKCD
   catalyst: Diacylglycerol
11. Regulation_of_DAG_on_PRKCA_using_N/A: NonActive_PRKCA => Active_PRKCA
   catalyst: Diacylglycerol
12. Regulation_of_PI(4,5)P2_on_Ca_2+_using_N/A: Ca_2+ => Ca_2+
   catalyst: Phosphatidylinositol-4,5-bisphosphate
13. Regulation_of_Ca_2+_on_PRKCA_using_N/A: NonActive_PRKCA => Active_PRKCA
   catalyst: Ca_2+
14. Regulation_of_GLRX_on_ACTA1_using_S-glutathionylation: NonActive_ACTA1 => Active_ACTA1
   catalyst: Active_GLRX
15. Regulation_of_GPR98_on_DFNB31_using_Other: NonActive_DFNB31 => Active_DFNB31
   catalyst: Active_GPR98
16. Regulation_of_CAMKK2_on_AMPK_using_Phosphorylation (phosphorylation): NonActive_5'-AMP-activated protein kinase => Active_5'-AMP-activated protein kinase
   catalyst: Active_CAMKK2
17. Regulation_of_GPR98_on_VEZT_using_Other: NonActive_VEZT => Active_VEZT
   catalyst: Active_GPR98
18. Regulation_of_PI(4,5)P2_on_PIP3_using_Other: Phosphatidylinositol-3,4,5-trisphosphate => Phosphatidylinositol-3,4,5-trisphosphate
   catalyst: Phosphatidylinositol-4,5-bisphosphate
19. Regulation_of_Glutathione_on_GAPDH_using_S-glutathionylation: NonActive_GAPDH => Active_GAPDH
   inhibitor: Glutathione
20. Regulation_of_GPR98_on_USH2A_using_Other: NonActive_USH2A => Active_USH2A
   catalyst: Active_GPR98
21. Regulation_of_GAPDH_on_EDN1_using_Other: NonActive_EDN1 => Active_EDN1
   inhibitor: Active_GAPDH
22. Regulation_of_Ca_2+_on_RYR2_using_Other: NonActive_RYR2 => Active_RYR2
   catalyst: Ca_2+
23. Regulation_of_MAPK3_on_HIF1A_using_Phosphorylation (phosphorylation): NonActive_HIF1A => Active_HIF1A
   catalyst: Active_MAPK3
24. Regulation_of_MAPK3_on_CEBPB_using_Phosphorylation (phosphorylation): NonActive_CEBPB => Active_CEBPB
   catalyst: Active_MAPK3
25. Regulation_of_Ca_2+_on_MOMPP_using_Other: Mitochondrial outer membrane permeabilization => Mitochondrial outer membrane permeabilization
   catalyst: Ca_2+
26. Regulation_of_TUB_on_MAPK3_using_N/A: NonActive_MAPK3 => Active_MAPK3
   catalyst: Active_TUB
27. Regulation_of_ESPN_on_MYO15A_using_N/A: NonActive_MYO15A => Active_MYO15A
   catalyst: Active_ESPN
28. Regulation_of_MAPK3_on_SHC1_using_Phosphorylation (phosphorylation): NonActive_SHC1 => Active_SHC1
   catalyst: Active_MAPK3
29. Regulation_of_PRKCA_on_MAPK3_using_Indirect: NonActive_MAPK3 => Active_MAPK3
   catalyst: Active_PRKCA
30. Regulation_of_MYO15A_on_DFNB31_using_Physical Interaction (conformational transition): NonActive_DFNB31 => Active_DFNB31
   catalyst: Active_MYO15A
31. Regulation_of_MAP2K2_on_MAPK3_using_Phosphorylation (phosphorylation): NonActive_MAPK3 => Active_MAPK3
   catalyst: Active_MAP2K2
32. Regulation_of_MAPK14_on_MAPK3_using_Physical Interaction (conformational transition): NonActive_MAPK3 => Active_MAPK3
   inhibitor: Active_MAPK14
33. Regulation_of_GLRX_on_GAPDH_using_S-glutathionylation: NonActive_GAPDH => Active_GAPDH
   inhibitor: Active_GLRX
34. Regulation_of_Ca_2+_on_CALM3_using_Physical Interaction (conformational transition): NonActive_CALM3 => Active_CALM3
   catalyst: Ca_2+
35. Regulation_of_Ca_2+_on_CALM1_using_Physical Interaction (conformational transition): NonActive_CALM1 => Active_CALM1
   catalyst: Ca_2+
36. Regulation_of_Ca_2+_on_CALM2_using_Physical Interaction (conformational transition): NonActive_CALM2 => Active_CALM2
   catalyst: Ca_2+